Pathway figure: Proposed anti-WNV signaling pathways in mosquitoes
Paper: Innate Immune Control of West Nile Virus Infection. Alvaro Arjona, et al. Cell Microbiol. ;13(11):1648-1658. PMC3196381, F1
Possible Drosophila melanogaster genes, matched automatically to the figure's text: und, ana, PGRP-LC, dome, hop, imd, Myd88, der, Der-2, Dif, ago
Possible Mus musculus genes, matched automatically to the figure's text: Tol1, Myd88, Ago2

Caption: Proposed anti-WNV signaling pathways in mosquitoes. There is very little information on WNV-mosquito interactions. The model is drawn based on known antiviral pathways in Drosophila and Anopheles. a) siRNA-mediated antiviral signaling. Extracellular WNV virions are recognized by a secreted C-type lectin, mosGCTL-1, which then interacts with a cell surface membrane-bound protein tyrosine phosphatase homologue, mosPTP-1, to enable receptor-mediated endocytosis of virions. The dsRNA structures of viral genome or dsRNA intermediates resulted from replication are processed by RNase III, Dcr-2, into 20–25 nt long viRNAs. viRNAs are then integrated into RISC complex containing Ago-2 and several other proteins. One strand of viRNA is then degraded, the remainder is targeted to a complementary viral RNA, which is subsequently cleaved by RISC clipper Ago-2. piRNA-mediated RNAi is less understood, but could resemble viRNA. Free siRNAs or viral RNA released by secretory transport or lysis of infected cells could be internalized by uninfected cells, stimulating an antiviral state. b) Toll, Imd and Jak-STAT antiviral pathways. Virions can be directly sensed by Toll receptors or viral infection and can activate a serine protease cascade, leading to activation of Spatzle, a Toll ligand. Engagement of Toll leads to MyD88-dependent signaling cascade and eventually NF-κB mediated-transcriptional induction of numerous antiviral factors. Similarly, virus (glycosylated envelope proteins?) acting via peptidoglycan recognition protein (PGRP) or other unknown receptors, may activate Imd-dependent antiviral gene induction. The Jak-STAT pathway is initiated by the binding of Unpaired (UPD) to its transmembrane receptor, Domeless (Dome), which is then phosphorylated by Hopscotch (Hop). Subsequent phosphorylation, dimerization and nuclear translocation of STAT activates antiviral gene expression.
